Ganglioside GD1a(NeuGc/NeuAc)(d18:1(4E))
========================================

SwissLipids class SLM:000758402.
Synonyms: alpha-N-glycoloylneuraminosyl-(2->3)-beta-D-galactosyl-(1->3)-N-acetyl-beta-D-galactosaminyl-(1->4)-[N-acetyl-alpha-neuraminosyl-(2->3)]-beta-D-galactosyl-(1->4)-beta-D-glucosyl-(1<->1')-ceramide(d18:1(4E))(2-)
Parent class: alpha-N-glycoloylneuraminosyl-(2->3)-beta-D-galactosyl-(1->3)-N-acetyl-beta-D-galactosaminyl-(1->4)-[N-acetyl-alpha-neuraminosyl-(2->3)]-beta-D-galactosyl-(1->4)-beta-D-glucosyl-(11')-ceramide(2-)
Formula: C67H111N4O40R
SMILES: [C@@]1(O[C@H]2[C@H]([C@H](O[C@H]([C@@H]2O)O[C@@H]3[C@H](O[C@@H](OC[C@@H]([C@@H](/C=C/CCCCCCCCCCCCC)O)NC(=O)*)[C@@H]([C@H]3O)O)CO)CO)O[C@H]4[C@@H]([C@H]([C@@H](O)[C@H](O4)CO)O[C@@H]5O[C@@H]([C@@H]([C@@H]([C@H]5O)O[C@]6(O[C@]([C@@H]([C@H](C6)O)NC(CO)=O)([C@@H]([C@@H](CO)O)O)[H])C([O-])=O)O)CO)NC(C)=O)(O[C@]([C@H](NC(=O)C)[C@H](C1)O)([C@@H]([C@H](O)CO)O)[H])C([O-])=O
ChEBI: CHEBI:142328
Lipid structures in the class: 85